MNXR119444: L-arinyl-4-hydroxy-5-phosphonopantanoate-valine ligase

Reaction: L-arginyl-4-hydroxy-5-phosphonopentanoate (MNXM148311) + L-valine (MNXM199) + ATP (MNXM3) = L-valyl-L-arginyl-4-hydroxy-5-phosphonopentanoate (MNXM148322) + H(+) (MNXM1) + ADP (MNXM40333) + phosphate (MNXM9)
Mass and charge balanced.
EC numbers: 6.3.2

The same reaction in each source database:
- MetaCyc RXN-15553 (L-arinyl-4-hydroxy-5-phosphonopantanoate-valine ligase): ATP + L-arginyl-4-hydroxy-5-phosphonopentanoate + L-valine => ADP + phosphate + L-valyl-L-arginyl-4-hydroxy-5-phosphonopentanoate + H+
- ModelSEED rxn44025 (L-arinyl-4-hydroxy-5-phosphonopantanoate-valine ligase): ATP + L-Valine + L-arginyl-4-hydroxy-5-phosphonopentanoate = ADP + Phosphate + H+ + L-valyl-L-arginyl-4-hydroxy-5-phosphonopentanoate
